# XylR regulon

Organism: Rhizobium etli CFN 42
Source: RegPrecise 3
Regulator type: Transcription factor
Regulation mode: repressor
Size: 5 genes in 3 operons
Method: comparative genomics reconstruction; positions are relative to the first gene's start codon

Regulated operons:
Operon xynA
  Site: TTTGATGTACGTACCTCAAC at -41 (score 6.4)
  xynA (RHE_CH02453): Beta-xylosidase (EC 3.2.1.37)
Operon COG5001
  Site: TTTGAGGTACGTCCATCAGA at -63 (score 5.9)
  COG5001 (RHE_CH01398): Predicted signal transduction protein containing a membrane domain, an EAL and a GGDEF domain
Operon xylR-xylB-xylA
  Site: TTTGATTTACGTACATCAAA at -51 (score 6.6)
  xylR (RHE_CH03650): Transcriptional regulator for xylose utilization, LacI family
  xylB (RHE_CH03649): Xylulose kinase (EC 2.7.1.17)
  xylA (RHE_CH03648): Xylose isomerase (EC 5.3.1.5)

Biological process: Xylose utilization
Effector: Xylose
Regulator family: LacI
Regulator locus tag: RHE_CH03650
Regulog: XylR - Rhizobiales
